A compound

## Properties
* Formula: C19H32O2
* Exact mass: 292.2402
* Mol weight: 292.4562

This compound is 5alpha-Androstane-11beta,17beta-diol.
KEGG compound C15288

## Cross-references
* PubChem: 17396285
* ChEBI: 79790
* NIKKAJI: J2.793.247I
